Geranyl diphosphate biosynthesis in Gibberella zeae (strain ATCC MYA-4620 / CBS 123657 / FGSC 9075 / NRRL 31084 / PH-1) (Wheat head blight fungus) (Fusarium graminearum)

Class: Isoprenoid biosynthesis

Sub-pathway: geranyl diphosphate from dimethylallyl diphosphate and isopentenyl diphosphate
Step 1 of 1: Farnesyl pyrophosphate synthase ERG20, gene ERG20, UniProt V6RG22, EC 2.5.1.10, 2.5.1.1
  isopentenyl diphosphate + dimethylallyl diphosphate => (2E)-geranyl diphosphate + diphosphate [RHEA:22408] PMID:30874562
  isopentenyl diphosphate + (2E)-geranyl diphosphate => (2E,6E)-farnesyl diphosphate + diphosphate [RHEA:19361] PMID:30874562
  Cofactors: Mg(2+)
  Evidence for the pathway: curator inference (PMID:30874562)
